Towards personalized treatment for early stage HER2-positive breast cancer
Towards personalized treatment for early stage HER2-positive breast cancer. Kristina Goutsouliak, et al. Nat Rev Clin Oncol. ;17(4):233-250. PMC8023395, F2

One of the foremost reasons for resistance of breast cancers to HER2-targeted therapy relates to the lack of complete survival dependence of all tumour cells present in the patient on HER2 signalling. This phenomenon could be attributed to intratumour HER2 heterogeneity, whereby both HER2-amplified and non-amplified tumour cell populations co-exist within a clinically HER2-positive (HER+) tumour. While the HER2-amplified and addicted cells of such heterogeneous tumours can be effectively eradicated using biological anti-HER2 agents, including antibody–drug conjugates (ADCs) that target the HER2 receptor and deliver a cytotoxic drug specifically to the HER2+ cells, the non-HER2-amplified cells will continue to thrive, ultimately manifesting as treatment resistance. For tumours with intratumour HER2 heterogeneity, continued use of chemotherapy together with anti-HER2 therapy is required, until the alternative molecular drivers are elucidated. In tumours with homogeneous HER2-amplification, resistance to HER2-targeted therapy can arise owing to alterations in the HER signalling pathway itself or the activation of alternative bypass signalling pathways supporting cell survival or proliferation. Mutations affecting HER2 itself (such as the activating L755S mutation) or the downstream kinase PI3K (encoded by PIK3CA) and/or low levels of the inhibitory protein PTEN– provide mechanisms by which survival and proliferative signalling through the HER family receptors or their downstream pathways can be reactivated. Aberrations of HER2 that generate alternative forms of the receptor, such as the truncated protein p95HER2 and the splice variant Δ16HER2, can also mediate resistance to HER2-targeted therapies through loss of the epitopes recognized by therapeutic antibodies or by promoting dimerization and thus constitutive signalling. When the HER receptor network is effectively inhibited, however, resistance can arise owing to the emergence of several genomic and adaptive ‘escape’ mechanisms. These include crosstalk with transcription factors, such as the oestrogen receptor α (ERα),, activation of alternative cell-surface receptors (including other receptor tyrosine kinases (RTKs) or β-integrin)–, amplification of signalling adapter proteins (for example, those of the insulin receptor substrate (IRS) family,) or alterations in components of downstream signalling pathways, such as SRC and FAK. Resistance can also be caused by upregulation of membrane-associated mucin glycoproteins, which can interact with HER2–HER3 complexes and/or can mask the extracellular regions of HER2 and thus restrict the accessibility of this protein to drugs, particularly monoclonal antibodies,. Additionally, proliferative signalling can originate from metabolic pathways, such as the fatty acid synthesis, and mevalonate pathways,, supporting the survival and the emergence of resistance to therapy in tumour cells. Finally, tumour immune infiltrates, including lymphocytes, natural killer (NK) cells and dendritic cells, have also been reported to modulate responses and resistance to HER2-targeted therapy–.

Possible Homo sapiens genes, matched automatically to the figure's text: SRC, PTEN, MTOR
